One subsystem of iYL1228, a genome-scale metabolic model of Klebsiella pneumoniae subsp. pneumoniae MGH 78578: 15 reactions and 14 genes.

1. Phosphoribosylpyrophosphate synthetase, EC 2.7.6.1
   ATP C10H12N5O13P3 + Alpha-D-Ribose 5-phosphate <=> AMP C10H12N5O7P + H+ + 5-Phospho-alpha-D-ribose 1-diphosphate  (cytosol)
   Genes: prsA [KPN_02238]

2. ATP phosphoribosyltransferase, EC 2.4.2.17
   ATP C10H12N5O13P3 + 5-Phospho-alpha-D-ribose 1-diphosphate => Diphosphate + 1-(5-Phosphoribosyl)-ATP  (cytosol)
   Genes: hisG [KPN_02475]

3. Phosphoribosyl-ATP pyrophosphatase, EC 3.6.1.31
   H2O + 1-(5-Phosphoribosyl)-ATP => H+ + Diphosphate + 1-(5-Phosphoribosyl)-AMP  (cytosol)
   Genes: hisI [KPN_02482]

4. Phosphoribosyl-AMP cyclohydrolase, EC 3.5.4.19
   H2O + 1-(5-Phosphoribosyl)-AMP => 1-(5-Phosphoribosyl)-5-[(5-phosphoribosylamino)methylideneamino]imidazole-4-carboxamide  (cytosol)
   Genes: hisI [KPN_02482]

5. 1-(5-phosphoribosyl)-5-[(5-phosphoribosylamino)methylideneamino)imidazole-4-carboxamide isomerase, EC 5.3.1.16
   1-(5-Phosphoribosyl)-5-[(5-phosphoribosylamino)methylideneamino]imidazole-4-carboxamide <=> 5-[(5-phospho-1-deoxyribulos-1-ylamino)methylideneamino]-1-(5-phosphoribosyl)imidazole-4-carboxamide  (cytosol)
   Genes: hisA [KPN_02480]

6. Imidazole-glycerol-3-phosphate synthase, EC 4.1.3.-, 2.4.2.-
   L-Glutamine + 5-[(5-phospho-1-deoxyribulos-1-ylamino)methylideneamino]-1-(5-phosphoribosyl)imidazole-4-carboxamide => 5-Amino-1-(5-Phospho-D-ribosyl)imidazole-4-carboxamide + D-erythro-1-(Imidazol-4-yl)glycerol 3-phosphate + L-Glutamate + H+  (cytosol)
   Genes: hisF [KPN_02481] and hisH [KPN_02479]

7. Imidazoleglycerol-phosphate dehydratase, EC 4.2.1.19
   D-erythro-1-(Imidazol-4-yl)glycerol 3-phosphate => H2O + 3-(Imidazol-4-yl)-2-oxopropyl phosphate  (cytosol)
   Genes: hisB [KPN_02478]

8. Histidinol-phosphate transaminase, EC 2.6.1.9
   L-Glutamate + 3-(Imidazol-4-yl)-2-oxopropyl phosphate => 2-Oxoglutarate + L-Histidinol phosphate  (cytosol)
   Genes: hisC [KPN_02477]

9. Histidinol-phosphatase, EC 3.1.3.15
   H2O + L-Histidinol phosphate => L-Histidinol + Phosphate  (cytosol)
   Genes: hisB [KPN_02478]

10. Histidinol dehydrogenase, EC 1.1.1.23
   H2O + L-Histidinol + 2 NAD+ => 3 H+ + L-Histidine + 2 NADH  (cytosol)
   Genes: hisD [KPN_02476]

11. Histidase r, EC 4.3.1.3
   L-Histidine <=> Ammonium + Urocanate C6H5N2O2  (cytosol)
   Genes: hutH [KPN_00796]

12. Urocanase, EC 4.2.1.49
   H2O + Urocanate C6H5N2O2 => 4-Imidazolone-5-propanoate  (cytosol)
   Genes: KPN_00795

13. Imidazolonepropionase, EC 3.5.2.7
   4-Imidazolone-5-propanoate + H2O => N-Formimidoyl-L-glutamate + H+  (cytosol)
   Genes: hutI [KPN_00792]

14. Formimidoylglutamase, EC 3.5.3.8
   N-Formimidoyl-L-glutamate + H2O + H+ => Formamide + L-Glutamate  (cytosol)
   Genes: hutG [KPN_00793]

15. FORAMD, EC 3.5.1.49
   Formamide + H2O => Formate + Ammonium  (cytosol)
   Genes: KPN_01770

Genes: hisG, hutG, KPN_01770, hisF, hisH, hisB, hutH, hisD, hutI, hisC, hisI, hisA, KPN_00795, prsA

Subsystem: Histidine Metabolism